Autophagy Dysfunction in Neurodegenerative Disease
TFEB dysregulation as a driver of autophagy dysfunction in neurodegenerative disease: Molecular mechanisms, cellular processes, and emerging therapeutic opportunities. Constanza J. Cortes, et al. Neurobiol Dis. ;122:83-93. PMC6291370, F1

Increased numbers of autophagic vesicles (AVs) are a common finding for many neurodegenerative disorders, including Alzheimer’s disease (AD), Parkinson’s disease (PD), Huntington’s disease (HD), X-linked spinal & bulbar muscular atrophy (SBMA), and amyotrophic lateral sclerosis (ALS). However, different molecular mechanisms account for the observed autophagy pathway dysfunction in these neurodegenerative disorders. 1) Autophagy signaling pathways are impaired in HD, ALS, and in the aging brain, with the mechanistic target of rapamycin (TOR) and insulin/IGF1 signaling (IIS) being significantly impacted. 2) Autophagy transcriptional network activity decreases in HD, PD, and in the aging brain. Contradictory to these findings, some evidence suggests up-regulation of autophagy genes in AD. Alterations in the master autophagy regulator transcription factor E-B (TFEB) signaling have been reported for PD, HD, and SBMA. 3) Deficits in cargo recognition, particularly of defective mitochondria, occur in HD and PD. The accumulation of damaged mitochondria generates an increased burden of reactive-oxygen species (ROS), which compromises lysosomal function and culminates in lysosomal permeabilization and leakage of lysosomal contents into the cytoplasm. Accumulation of ‘empty’ autophagosomes in HD also compromises neuronal homeostasis. 4) Despite normal autophagy induction and autophagosome formation, impaired maturation and microtubule-transport of autophagic vacuoles (AVs) towards lysosomes is a feature of ALS. 5) Lysosomal dysfunction contributes to autophagy dysregulation in AD and HD, especially as proteostasis clearance mechanisms decline with age. Accumulation of undigested cargo in the lysosomal lumen (e.g. organelles, liposfuscin) further impairs the lysosome’s degradative ability, enhancing lysosomal membrane destabilization and leakage.
